Organism: Escherichia coli K-12 MG1655
Location: Cell inner membrane; Multi-pass membrane protein
General function: Involved in transporter activity
Specific function: Probably part of the binding-protein-dependent transport system ydhWXYZ for an amino acid; probably responsible for the translocation of the substrate across the membrane

Gene Ontology:
Component: cell part; integral to membrane; intrinsic to membrane; membrane; membrane part
Function: transporter activity
Process: establishment of localization; transport

References:
PMID 9278503, PMID 15919996, PMID 16738553

Protein: Inner membrane amino-acid ABC transporter permease protein yhdY (yhdY, b3270, UniProt P45768)